MNXR187447: prokaryotic ubiquitin-like protein ligase

Reaction: alpha-Aminoadipate carrier protein LysW (MNXM10647) + ATP (MNXM3) + Protein-L-lysine (MNXM680858) = ADP (MNXM40333) + N6-Pup-gamma-L-glutamyl-protein-L-lysine (MNXM744397) + phosphate (MNXM9)
Not balanced or not checked.
EC numbers: 6.3.1.19 (prokaryotic ubiquitin-like protein ligase)

The same reaction in each source database:
- ModelSEED rxn47447: ATP + alpha-Aminoadipate carrier protein LysW + Protein-L-lysine = ADP + Phosphate + H+ + N6-Pup-gamma-L-glutamyl-protein-L-lysine
